Lrrtm2 (MGI:MGI:2389174)
GO-CAM causal activity model. Organism: Mus musculus.

Annotated activities:
- Lrrtm2 acts causally upstream of or within synapse organization (occurs in hippocampus) [genetic interaction: PMID 21788371]
- Lrrtm2 acts causally upstream of or within negative regulation of receptor internalization (occurs in neuron; input Gria1) [genetic interaction: PMID 23931994]
- Lrrtm2 acts causally upstream of or within long-term synaptic potentiation (occurs in hippocampus) [genetic interaction: PMID 23931994]
- Lrrtm2 acts causally upstream of or within synapse organization [sequence orthology: GO_REF:0000008]
Other statements:
- Lrrtm2 (located in excitatory synapse) [sequence orthology: GO_REF:0000008]
- Lrrtm2 (located in membrane) [sequence similarity: PMID 12676565]